Organism: Homo sapiens

Complexes listed under this subunit:
1. [this subunit] x2 [PDB; PDB:3o78]
2. [this subunit], SCN5A [PDB; PDB:6mud]
3. [this subunit], NOX5 x2 [PDB; PDB:6sz5]
4. DAPK1 - calmodulin complex: [this subunit], DAPK1 [ComplexPortal; PMID 14755292; PDB:1yr5, PDB:2y4v, PDB:2x0g]
5. Phosphorylase kinase, liver variant: [this subunit] x4, PHKG2 x4, PHKA2 x4, PHKB x4 [ComplexPortal; PMID 38548794, 14755292]
6. Silencing factor of the integrated stress response complex: [this subunit], UBR4, KCMF1 [ComplexPortal; PMID 14755292, 38297121]
7. Kv7.1 channel complex: [this subunit] x2, KCNQ1 x2 [ComplexPortal; PMID 14755292, 16556866, 25441029; PDB:4umo, PDB:6uzz, PDB:4v0c]
8. Calcineurin-Calmodulin-AKAP5 complex, gamma-R2 variant: [this subunit], AKAP5, PPP3CC, PPP3R2 [ComplexPortal; PMID 14755292, 11015619]
9. NALCN channelosome complex: NALF1, [this subunit], NALCN, UNC80, UNC79 [ComplexPortal; PMID 14755292, 34929720, 33203861, 35387979; PDB:6XIW, PDB:7sx3, PDB:7sx4, PDB:7CM3]
10. Phosphorylase kinase, muscle variant: [this subunit] x4, PHKA1 x4, PHKG1 x4, PHKB x4 [ComplexPortal; PMID 38548794, 14755292; PDB:8JFL, PDB:8XY7, PDB:8JFK, PDB:8XYB, PDB:8XYA]
11. Calcineurin-Calmodulin complex, gamma-R2 variant: [this subunit], PPP3CC, PPP3R2 [ComplexPortal; PMID 27597899, 22343722, 17640527, 9660947, 18296442, 15757646, 11123943, 14755292, 11015619, 8631904, 22688515]

Subunit: CALM2